PhoP-Phosphorylated DNA-binding transcriptional dual regulator (Transcriptional regulatory protein PhoP, phoP, UniProt P23836)

Organism: Escherichia coli K-12
Cofactors: Phosphate

Reactions it takes part in
phoP + PhoQ sensory histidine kinase - phosphorylated => PhoP-Phosphorylated DNA-binding transcriptional dual regulator + Sensor protein PhoQ

Regulation
PhoP-Phosphorylated DNA-binding transcriptional dual regulator activates (+) PhoP binding site

Function
Member of the two-component regulatory system PhoP/PhoQ involved in adaptation to low Mg(2+) environments and the control of acid resistance genes. In low periplasmic Mg(2+), PhoQ phosphorylates PhoP, resulting in the expression of PhoP-activated genes (PAG) and repression of PhoP-repressed genes (PRG). In high periplasmic Mg(2+), PhoQ dephosphorylates phospho-PhoP, resulting in the repression of PAG and may lead to expression of some PRG (By similarity). Mediates magnesium influx to the cytosol by activation of MgtA. Promotes expression of the two-component regulatory system rstA/rstB and transcription of the hemL, mgrB, nagA, slyB, vboR and yrbL genes.